PUS1: pathway-derived functional interactions
Reactome functional interaction network. Organism: Homo sapiens.

PUS1 is acted on by [expression control] ELF1, MYC, PAX5.